Epha3
Organism: Mus musculus
Protein name: Ephrin type-A receptor 3

Ligands in cell-cell communication lists:
Efna1 (Ephrin-A1): listed by Baccin 2020, Cain 2020, CellChatDB v2, CellTalkDB, ConnectomeDB2025, Ding 2016, LIANA mouse consensus, NicheNet v1, Skelly 2018; EPHA signalling; cell-cell contact; secreted ligand; curators' verdict: not expressed; PMID 15114347, 9330863, 11114742, 22568954
Efna2 (Ephrin-A2): listed by Baccin 2020, Cain 2020, CellChatDB v2, CellTalkDB, ConnectomeDB2025, LIANA mouse consensus, NicheNet v1, Skelly 2018, Yuzwa 2016; EPHA signalling; cell-cell contact; membrane ligand; curators' verdict: not expressed; PMID 15114347, 25281279, 11114742, 22568954, 9751130
Efna3 (Ephrin-A3): listed by Baccin 2020, Cain 2020, CellChatDB v2, CellTalkDB, ConnectomeDB2025, LIANA mouse consensus, NicheNet v1, Skelly 2018; EPHA signalling; cell-cell contact; inferred from the human pair; membrane ligand; curators' verdict: not expressed; PMID 15114347, 9330863, 11114742, 22568954, 24348920
Efna4 (Ephrin-A4): listed by Baccin 2020, Cain 2020, CellChatDB v2, CellTalkDB, ConnectomeDB2025, LIANA mouse consensus, NicheNet v1, Skelly 2018; EPHA signalling; cell-cell contact; membrane ligand; curators' verdict: not expressed; PMID 15114347, 11114742, 22568954, 8755474
Efna5 (Ephrin-A5): listed by Baccin 2020, Cain 2020, CellChatDB v2, CellTalkDB, ConnectomeDB2025, LIANA mouse consensus, NicheNet v1, Skelly 2018; EPHA signalling; cell-cell contact; inferred from the human pair; membrane ligand; curators' verdict: not expressed; PMID 15114347, 9330863, 11114742, 20697431, 22568954, 25993310, 9245480, 9751130, 9195962
Efnb2 (Ephrin-B2): listed by Baccin 2020, Cain 2020, CellTalkDB, ConnectomeDB2025, Ding 2016, LIANA mouse consensus, NicheNet v1, Skelly 2018; inferred from the human pair; predicted; membrane ligand; curators' verdict: not expressed; PMID 8559144
Adam10 (Disintegrin and metalloproteinase domain-containing protein 10): listed by Baccin 2020, Cain 2020, CellTalkDB, ConnectomeDB2025, LIANA mouse consensus, Skelly 2018; inferred from the human pair; membrane ligand; curators' verdict: not expressed; PMID 23108669, 16239146, 19823572
Efnb1 (Ephrin-B1): listed by Ding 2016, NicheNet v1; predicted
Efnb3 (Ephrin-B3): listed by NicheNet v1; predicted
H2-Ea-ps: listed by NicheNet v1; predicted